SMAD4-SKI complex
Homo sapiens, CORUM

Smad proteins are the DNA-binding partners of Ski. Ski represses TGF(beta)-induced and SMAD-dependent transcriptional activation.

Functions: DNA binding; nucleus; transforming growth factor beta receptor signaling pathway; negative regulation of DNA-templated transcription
Cell line: HEK 293T cells
Purification: affinity chromatography technology
Reference: PMID 10485843

Subunits (2):
- SMAD4 (SMAD family member 4): Mothers against decapentaplegic homolog 4
- SKI (SKI proto-oncogene): Ski oncogene
